A possible pathway for pre-miR-199a-mediated regulation of HSV-1 secondary envelopment
MiR-199a Inhibits Secondary Envelopment of Herpes Simplex Virus-1 Through the Downregulation of Cdc42-specific GTPase Activating Protein Localized in Golgi Apparatus. Kyousuke Kobayashi, et al. Sci Rep. 2017;7:6650. PMC5532371, Figure 8

A possible pathway for pre-miR-199a-mediated regulation of HSV-1 secondary envelopment. Dashed lines denote hypothetical mechanisms. Both miR-199a-5p and miR-199a-3p generated from pre-miR-199a inhibit ARHGAP21 protein synthesis, resulting in the accumulation of GTP-binding Cdc42 (activation) in the Golgi apparatus. This activation would disturb secondary envelopment of HSV-1. Disturbance of secondary envelopment may be due to low efficiency in maintenance of trans-Golgi cisternae during HSV-1 infection, transport of some HSV-1 protein(s) essential for virion maturation, or unknown mechanism(s).

Possible Homo sapiens genes, matched automatically to the figure's text: CDC42, ARF1, ARHGAP21
